Pathway: Bacterial invasion of epithelial cells
KEGG reference pathway map05100
Class: Human Diseases > Infectious disease: bacterial

Many pathogenic bacteria can invade phagocytic and non-phagocytic cells and colonize them intracellularly, then become disseminated to other cells. Invasive bacteria induce their own uptake by non-phagocytic host cells (e.g. epithelial cells) using two mechanisms referred to as zipper model and trigger model. Listeria, Staphylococcus, Streptococcus, and Yersinia are examples of bacteria that enter using the zipper model. These bacteria express proteins on their surfaces that interact with cellular receptors, initiating signalling cascades that result in close apposition of the cellular membrane around the entering bacteria. Shigella and Salmonella are the examples of bacteria entering cells using the trigger model. These bacteria use type III secretion systems to inject protein effectors that interact with the actin cytoskeleton.

Interactions and regulation:
- inlA activates CDH1.
- CDH1 activates CTNNB1.
- CTNNB1 is linked to CTNNA and ARHGAP10 (relation type not given).
- ARHGAP10 activates ACTB_G1.
- inlB activates MET.
- MET phosphorylates GAB1.
- GAB1 activates PIK3R1_2_3/PIK3CA_B_D and CRK.
- PIK3R1_2_3/PIK3CA_B_D activates CDC42.
- CDC42 activates WASL.
- WASL activates ACTR2 group (ACTR2, ACTR3, ARPC5, ARPC4, ARPC3, ARPC1A_B, ARPC2).
- ACTR2 group activates ACTB_G1.
- CRK activates DOCK1.
- DOCK1 activates RAC1.
- RAC1 activates WASF1/WASF2.
- WASF1/WASF2 activates ACTR2 group.
- CBL ubiquitinates MET.
- fnbA activates FN1.
- FN1 activates ITGA5/ITGB1.
- ITGA5/ITGB1 activates ILK.
- ILK phosphorylates PXN.
- PXN activates ACTB_G1.
- SRC activates CTTN and PTK2.
- CTTN activates DNM1_3/DNM2.
- PTK2 activates BCAR1.
- BCAR1 phosphorylates PXN.
- sfb1 activates FN1.
- yeeJ activates FN1.
- sipA activates ACTB_G1.
- sipC activates ACTB_G1.
- sptP inhibits CDC42 and RAC1.
- sopE activates RAC1, CDC42 and RHOG.
- RHOG activates ELMO1/ELMO2/ELMO3.
- ELMO1/ELMO2/ELMO3 activates DOCK1.
- ipgD activates ARHGEF26.
- ARHGEF26 activates RHOG.
- ipgB1 activates ELMO1/ELMO2/ELMO3.
- sipC activates RAC1.
- espG activates RAC1.
- sipB activates MAD2L2.
- ipgB2 activates RHOA.
- RHOA activates ACTB_G1.
- sipA activates VCL.
- VCL activates ACTB_G1.
- ipgD activates ACTB_G1.

Orthologs on the map:
- phosphatidylinositol-4,5-bisphosphate 3-kinase catalytic subunit alpha/beta/delta (PIK3CA_B_D, K00922) [EC 2.7.1.153]: human PIK3CA, PIK3CB, PIK3CD, PIK3CG
- dynamin 1/3 (DNM1_3, K01528) [EC 3.6.5.5]: human DNM1, DNM2, DNM3
- catenin beta 1 (CTNNB1, K02105): human CTNNB1
- phosphoinositide-3-kinase regulatory subunit alpha/beta/delta (PIK3R1_2_3, K02649): human P3R3URF-PIK3R3, PIK3R5, PIK3R1, PIK3R2, PIK3R3
- Ras-related C3 botulinum toxin substrate 1 (RAC1, K04392): human RAC1
- cell division control protein 42 (CDC42, K04393): human CDC42; budding yeast CDC42
- C-crk adapter molecule crk (CRK, CRKII, K04438): human CRK, CRKL
- Ras homolog gene family, member A (RHOA, K04513): human RHOA; budding yeast RHO1
- clathrin light chain A (CLTA, LCA, K04644): human CLTA
- clathrin light chain B (CLTB, LCB, K04645): human CLTB
- clathrin heavy chain (CLTC, K04646): human CLTC, CLTCL1; budding yeast CHC1
- E3 ubiquitin-protein ligase CBL (CBL, K04707) [EC 2.3.2.27]: human CBLC, CBL, CBLB
- proto-oncogene tyrosine-protein kinase Met (MET, HGFR, K05099) [EC 2.7.10.1]: human MET
- cadherin 1, type 1, E-cadherin (CDH1, CDHE, K05689): human CDH1
- catenin alpha (CTNNA, K05691): human CTNNA1, CTNNA2, CTNNA3
- actin beta/gamma 1 (ACTB_G1, K05692): human ACTB, ACTG1
- vinculin (VCL, K05700): human VCL
- tyrosine-protein kinase Src (SRC, K05704) [EC 2.7.10.2]: human SRC
- fibronectin 1 (FN1, K05717): human FN1
- integrin beta 1 (ITGB1, CD29, K05719): human ITGB1
- focal adhesion kinase 1 (PTK2, FAK, K05725) [EC 2.7.10.2]: human PTK2
- breast cancer anti-estrogen resistance 1 (BCAR1, CAS, K05726): human BCAR1
- WAS protein family, member 2 (WASF2, K05748): human WASF2
- WAS protein family, member 1 (WASF1, K05753): human WASF1
- actin related protein 2/3 complex, subunit 5 (ARPC5, K05754): human ARPC5, ARPC5L; budding yeast ARC15
- actin related protein 2/3 complex, subunit 4 (ARPC4, K05755): human ARPC4; budding yeast ARC19
- actin related protein 2/3 complex, subunit 3 (ARPC3, K05756): human ARPC3; budding yeast ARC18
- actin related protein 2/3 complex, subunit 1A/1B (ARPC1A_B, K05757): human ARPC1B, ARPC1A; budding yeast ARC40
- actin related protein 2/3 complex, subunit 2 (ARPC2, K05758): human ARPC2; budding yeast ARC35
- paxillin (PXN, K05760): human PXN
- cortactin (CTTN, EMS1, K06106): human CTTN, HCLS1
- integrin-linked kinase (ILK, K06272) [EC 2.7.11.1]: human ILK
- caveolin 1 (CAV1, K06278): human CAV1
- SHC-transforming protein 1 (SHC1, K06279): human SHC2, SHC4, SHC3, SHC1
- integrin alpha 5 (ITGA5, CD49e, K06484): human ITGA5
- Ras homolog gene family, member G (RHOG, K07863): human RHOG
- GRB2-associated-binding protein 1 (GAB1, K09593): human GAB1
- engulfment and cell motility protein 1 (ELMO1, CED12, K12366): human ELMO1
- LEE-encoded effector EspG (espG, virA, K12785)
- caveolin 2 (CAV2, K12958): human CAV2
- caveolin 3 (CAV3, K12959): human CAV3
- phosphatidylinositol-4,5-bisphosphate 4-phosphatase (ipgD, sopB, K13085) [EC 3.1.3.78]
- invasin A (sipA, ipaA, K13284)
- invasin B (sipB, ipaB, K13285)
- invasin C (sipC, ipaC, K13286)
- invasin D (sipD, ipaD, K13287)
- dedicator of cytokinesis protein 1 (DOCK1, K13708): human DOCK1
- mitotic spindle assembly checkpoint protein MAD2B (MAD2L2, K13728): human MAD2L2
- internalin A (inlA, K13730)
- internalin B (inlB, K13731)
- fibronectin-binding protein A (fnbA, K13732)
- fibronectin-binding protein B (fnbB, K13733)
- fibronectin-binding protein 1 (sfb1, K13734)
- adhesin/invasin (yeeJ, K13735): E. coli yeeJ
- Rho GTPase-activating protein 10 (ARHGAP10, K13736): human ARHGAP10
- septin 1 (SEPT1, K13737): human SEPTIN1
- CD2-associated protein (CD2AP, K13738): human CD2AP
- secreted effector protein SopD (sopD, K13739)
- secreted effector protein SptP (sptP, K13740)
- guanine nucleotide exchange factor SopE (sopE, K13741)
- protein IpgB1 (ipgB1, K13742)
- protein IpgB2 (ipgB2, K13743)
- Rho guanine nucleotide exchange factor 26 (ARHGEF26, SGEF, K13744): human ARHGEF26
- plasmin and fibronectin-binding protein A (pfbA, K13925)
- septin 3/9/12 (SEPT3_9_12, K16938): human SEPTIN9, SEPTIN12, SEPTIN3; budding yeast CDC10
- septin 6/8/11 (SEPT6_8_11, K16939): human SEPTIN6, SEPTIN8, SEPTIN11
- septin 2 (SEPT2, K16942): human SEPTIN2
- actin-related protein 2 (ACTR2, ARP2, K17260): human ACTR2; budding yeast ARP2
- SHC-transforming protein 2 (SHC2, K17447): human SHC2
- SHC-transforming protein 3 (SHC3, K17448): human SHC3
- SHC-transforming protein 4 (SHC4, K17449): human SHC4
- actin-related protein 3 (ACTR3, ARP3, K18584): human ACTR3, ACTR3B, ACTR3C; budding yeast ARP3
- engulfment and cell motility protein 2 (ELMO2, CED12A, K18985): human ELMO2
- engulfment and cell motility protein 3 (ELMO3, K19241): human ELMO3
- dynamin 2 (DNM2, K23484) [EC 3.6.5.5]: human DNM2
- neural Wiskott-Aldrich syndrome protein (WASL, K23612): human WASL; budding yeast LAS17

Related pathways:
- Bacterial secretion system (map03070)
- Cell cycle (map04110)
- Endocytosis (map04144)
- Focal adhesion (map04510)
- ECM-receptor interaction (map04512)
- Regulation of actin cytoskeleton (map04810)

References:
- Mostowy S and Cossart P. Cytoskeleton rearrangements during Listeria infection: clathrin and septins as new players in the game. Cell Motil Cytoskeleton 66:816-23 (2009) doi:10.1002/cm.20353
- Hauck CR and Ohlsen K. Sticky connections: extracellular matrix protein recognition and integrin-mediated cellular invasion by Staphylococcus aureus. Curr Opin Microbiol 9:5-11 (2006) doi:10.1016/j.mib.2005.12.002
- Wang B et al. Paxillin phosphorylation: bifurcation point downstream of integrin-linked kinase (ILK) in streptococcal invasion. Cell Microbiol 9:1519-28 (2007) doi:10.1111/j.1462-5822.2007.00889.x
- Matsumoto H and Young GM. Translocated effectors of Yersinia. Curr Opin Microbiol 12:94-100 (2009) doi:10.1016/j.mib.2008.12.005
- McGhie EJ et al. Salmonella takes control: effector-driven manipulation of the host. Curr Opin Microbiol 12:117-24 (2009) doi:10.1016/j.mib.2008.12.001
- Iwai H et al. A bacterial effector targets Mad2L2, an APC inhibitor, to modulate host cell cycling. Cell 130:611-23 (2007) doi:10.1016/j.cell.2007.06.043
- PubMed ids linked to this entry: 16406780, 17298394, 17719540, 19157959, 19185531, 19296488
